# SLC6A13+GAD1
Organism: Homo sapiens

Receptors in cell-cell communication lists:
1. GABBR1 (Gamma-aminobutyric acid type B receptor subunit 1): listed by CellChatDB v2; GABA-B signalling; non-protein signaling; PMID 32871173, 30541966
2. GABBR2 (Gamma-aminobutyric acid type B receptor subunit 2): listed by CellChatDB v2; GABA-B signalling; non-protein signaling; PMID 32871173, 30541966
3. GABRA1+GABRB2: listed by CellChatDB v2; GABA-A signalling; non-protein signaling; PMID 34417930, 23038269
4. GABRA1+GABRB2+GABRD: listed by CellChatDB v2; GABA-A signalling; non-protein signaling; PMID 34417930, 23038269
5. GABRA1+GABRB2+GABRG2: listed by CellChatDB v2; GABA-A signalling; non-protein signaling; PMID 34417930, 23038269
6. GABRA1+GABRB3: listed by CellChatDB v2; GABA-A signalling; non-protein signaling; PMID 34417930, 23038269
7. GABRA1+GABRB3+GABRG2: listed by CellChatDB v2; GABA-A signalling; non-protein signaling; PMID 34417930, 23038269
8. GABRA2+GABRB3+GABRG2: listed by CellChatDB v2; GABA-A signalling; non-protein signaling; PMID 34417930, 23038269
9. GABRA3+GABRB3+GABRE: listed by CellChatDB v2; GABA-A signalling; non-protein signaling; PMID 34417930, 23038269
10. GABRA3+GABRB3+GABRG2: listed by CellChatDB v2; GABA-A signalling; non-protein signaling; PMID 34417930, 23038269
11. GABRA3+GABRB3+GABRQ: listed by CellChatDB v2; GABA-A signalling; non-protein signaling; PMID 34417930, 23038269
12. GABRA4+GABRB2+GABRD: listed by CellChatDB v2; GABA-A signalling; non-protein signaling; PMID 34417930, 23038269
13. GABRA4+GABRB3+GABRD: listed by CellChatDB v2; GABA-A signalling; non-protein signaling; PMID 34417930, 23038269
14. GABRA4+GABRB3+GABRG2: listed by CellChatDB v2; GABA-A signalling; non-protein signaling; PMID 34417930, 23038269
15. GABRA5+GABRB3+GABRG2: listed by CellChatDB v2; GABA-A signalling; non-protein signaling; PMID 34417930, 23038269
16. GABRA6+GABRB3+GABRD: listed by CellChatDB v2; GABA-A signalling; non-protein signaling; PMID 34417930, 23038269
17. GABRA6+GABRB3+GABRG2: listed by CellChatDB v2; GABA-A signalling; non-protein signaling; PMID 34417930, 23038269